MNXR131585: 2,6-dioxo-6-phenylhexa-3-enoate hydrolase

Reaction: (2E)-2-hydroxypenta-2,4-dienoate (MNXM1107795) + 3-chlorobenzoate (MNXM4328) = 2-Hydroxy-6-oxo-6-(3'-chlorophenyl)-hexa-2,4-dienoate (MNXM165936) + H2O (WATER)
Not balanced or not checked.
Compounds:
- (2E)-2-hydroxypenta-2,4-dienoate (MNXM1107795; chebi:60886), C5H5O3, charge -1, SMILES C=C/C=C(/O)C(=O)[O-]
- 3-chlorobenzoate (MNXM4328; chebi:19984), C7H4ClO2, charge -1, SMILES O=C([O-])C1=CC(Cl)=CC=C1
- 2-Hydroxy-6-oxo-6-(3'-chlorophenyl)-hexa-2,4-dienoate (MNXM165936; sabiorkM:28127)
- H2O (WATER; mnx:WATER), H2O, charge 0, SMILES [H]O[H]
EC numbers: 3.7.1.8 (2,6-dioxo-6-phenylhexa-3-enoate hydrolase)

The same reaction in each source database:
- SABIO-RK 12907: H2O + 2-Hydroxy-6-oxo-6-(3'-chlorophenyl)-hexa-2,4-dienoate = 2-Hydroxy-2,4-pentadienoate + 3-Chlorobenzoate
